ARMCX5
Organism: Homo sapiens
Identifier: Q6P1M9
Protein name: Armadillo repeat-containing X-linked protein 5

Regulation collected from pathway and interaction resources:
1. AR (Androgen receptor) regulates transcription of ARMCX5 [HTRIdb; PMID 20610535]
2. E2F4 (Transcription factor E2F4) regulates transcription of ARMCX5 [HTRIdb; PMID 17531812]
3. Binding partners, no direction known: APPBP2 [HuRI, IntAct; PMID 25416956, 32296183]

Intercellular roles and location: intracellular